An enzyme

## Reaction
ATP + L-pyrrolysine + tRNAPyl = AMP + diphosphate + L-pyrrolysyl-tRNAPyl

## Reactions in KEGG
ATP + L-Pyrrolysine + tRNA(Pyl) <=> AMP + Diphosphate + L-Pyrrolysyl-tRNA(Pyl) (R08578)

## Substrates
ATP; L-pyrrolysine; tRNA(Pyl)

## Products
AMP; diphosphate; L-pyrrolysyl-tRNA(Pyl)

## Pathways
Aminoacyl-tRNA biosynthesis (map00970)

This enzyme is pyrrolysine---tRNAPyl ligase.
EC 6.1.1.26
Class: Ligases > Forming carbon-oxygen bonds > Ligases forming aminoacyl-tRNA and related compounds
Systematic name: L-pyrrolysine:tRNAPyl ligase (AMP-forming)
Also called: PylS; pyrrolysyl-tRNA synthetase

## Comment
In organisms such as Methanosarcina barkeri that incorporate the modified amino acid pyrrolysine (Pyl) into certain methylamine methyltransferases, an unusual tRNAPyl, with a CUA anticodon, can be charged directly with pyrrolysine by this class II aminoacyl---tRNA ligase. The enzyme is specific for pyrrolysine as substrate as it cannot be replaced by lysine or any of the other natural amino acids [1].

## Orthologs
pyrrolysyl-tRNA synthetase (pylS, K11627)

## History
EC 6.1.1.26 created 2007

## References
Blight SK et al. Direct charging of tRNA(CUA) with pyrrolysine in vitro and in vivo. Nature 431:333-5 (2004) PMID:15329732
Polycarpo C et al. An aminoacyl-tRNA synthetase that specifically activates pyrrolysine. Proc Natl Acad Sci U S A 101:12450-4 (2004) PMID:15314242
Schimmel P and Beebe K. Molecular biology: genetic code seizes pyrrolysine. Nature 431:257-8 (2004) PMID:15372017
